2B synaptic or extrasynaptic determines signalling from the NMDA receptor
2B synaptic or extrasynaptic determines signalling from the NMDA receptor. Giles E Hardingham. J Physiol. 2006 May 1;572(Pt 3):614-615. PMC1780013, Figure 1

Synaptic NMDARs couple strongly to Ras activation, with Ca2+-dependent activation of RasGRF being a prime mediator of this (although other mechanisms are also likely to contribute, such as activation of proline-rich tyrosine kinase 2 (PYK2) by Ca2+–calmodulin-dependent protein kinase II (CaMKII)). In contrast, extrasynaptic NMDARs cause inactivation of Ras and ERK. While the molecular basis of this is unclear, several Ca2+-dependent, NMDAR-associated signalling molecules are known to inhibit Ras and ERK. The ERK-inactivating phosphatase STEP is activated by the Ca2+-dependent phosphatase calcineurin, while the Ras-inactivating synGAP is activated by CaMKII (not inhibited, as was previously thought). Differences between the synaptic and extrasynaptic NMDAR signalling complex may explain their opposing influence on the Ras–ERK signalling pathway.
